Organism: Paraburkholderia xenovorans (strain LB400)

Sub-pathway: CO(2) and NH(3) from urea (urease route)
Step 1 of 1: Urease subunit gamma, gene ureA (Bxeno_A0759), UniProt Q144E2, EC 3.5.1.5
  urea + 2 H2O + H(+) = hydrogencarbonate + 2 NH4(+) [RHEA:20557]
  Location: Cytoplasm
  Evidence for the pathway: by sequence model
Step 1 of 1: Urease subunit beta, gene ureB (Bxeno_A0758), UniProt Q144E3, EC 3.5.1.5
  urea + 2 H2O + H(+) = hydrogencarbonate + 2 NH4(+) [RHEA:20557]
  Location: Cytoplasm
  Evidence for the pathway: by sequence model

Pathway: urea degradation (nitrogen metabolism) in Paraburkholderia xenovorans (strain LB400).
